# Propaquizafop
KEGG compound C18886

Properties
  Formula: C22H22ClN3O5
  Exact mass: 443.1248
  Mol weight: 443.8802

Classification
  Pesticides > Pesticides > Herbicides > Phenoxy herbicides

Cross-references
  CAS: 111479-05-1
  PubChem: 124489558
  ChEBI: 82034
